Caption: General overview of platelet signalling pathways. Overview of key platelet signalling and responses via key platelet receptors and agonists, examined by platelet proteomic analysis. Indicated are signalling via the collagen receptor glycoprotein (GP)VI, VWF receptor GPIb-V-IX; the proteinase-activated receptor (PAR)1 and PAR4 for thrombin; the podoplanin and rhodocytin receptor C-type lectin receptor 2 (CLEC2); the ADP receptors P2Y1 and P2Y12; thromboxane (TX)A2 mimetic U46619 (pathway inhibited by aspirin); integrin αIIbβ3 outside/in signalling; actin and tubulin cytoskeletons; platelet-inhibiting prostacyclin I2 (PGI2) and nitric oxide (NO); and α-granule and δ-granule secretion. Other abbreviations: Gα, heterotrimeric G proteins; PKA, PKC, PKG, protein kinases A, C, G; PLC, phospholipase C; SGP, small GTP-binding proteins; SFK, Src-family kinase. Refs. [,,]. Originally created with BioRender.com accessed on 10 July 2021.
Paper: Molecular Proteomics and Signalling of Human Platelets in Health and Disease. Jingnan Huang, et al. Int J Mol Sci. 2021 Sep;22(18):9860. PMC8468031, F2
Pathway figure: Molecular Proteomics and Signalling of Human Platelets in Health and Disease
